12,13-epoxytrichothec-9-ene (cpd34487) in ModelSEED biochemistry

formula C15H22O2, charge 0, mass 234.338; SMILES CC1=C[C@H]2O[C@@H]3CC[C@](C)([C@@]2(C)CC1)[C@]31CO1; InChIKey LZAJKCZTKKKZNT-QMIVOQANSA-N

Synonyms: EPT; NSC269142; scirpene-3,4,15-triol

MetaCyc CPD-18428

Formed in:
- isotrichodiol <=> H2O + 12,13-epoxytrichothec-9-ene (rxn44023)
Consumed in:
- O2 + Reduced flavin + 12,13-epoxytrichothec-9-ene <=> H2O + H+ + Flavin + 12,13-epoxy-trichothec-9-en-4beta-ol (rxn41721)